Curated chemical-gene interactions, Comparative Toxicogenomics Database
Organism: organism not stated

The compound results in increased activity of protein:
- OPRM1 (PMID 35072756)

Interactions in context:
- the compound binds to and results in increased activity of OPRM1 protein (PMID 24063433, 27556704)

Compound: ((3-methoxythiophen-2-yl)methyl)((2-(9-(pyridin-2-yl)-6-oxaspiro(4.5)decan-9-yl)ethyl))amine (MeSH C586842)
